MNXR196986: reaction in the MetaNetX namespace

Reaction: (2Z,4E)-2-hydroxy-6-oxo-6-phenoxyhexa-2,4-dienoate = 2-pyrone-6-carboxylate + phenol
Mass and charge balanced.
Compounds:
- (2Z,4E)-2-hydroxy-6-oxo-6-phenoxyhexa-2,4-dienoate (MNXM1368557; seedM:cpd31903), C12H9O5, charge -1, SMILES O=C(CC=CC(=O)C(=O)[O-])OC1=CC=CC=C1
- 2-pyrone-6-carboxylate (MNXM164155; metacycM:CPD-18742), C6H3O4, charge -1, SMILES O=C1C=CC=C(C(=O)[O-])O1
- phenol (MNXM320; chebi:15882), C6H6O, charge 0, SMILES OC1=CC=CC=C1

The same reaction in each source database:
- ModelSEED rxn43244: (2Z,4E)-2-hydroxy-6-oxo-6-phenoxyhexa-2,4-dienoate = Phenol + 2-pyrone-6-carboxylate
